IMP biosynthesis via de novo pathway in Novosphingobium aromaticivorans (strain ATCC 700278 / DSM 12444 / CCUG 56034 / CIP 105152 / NBRC 16084 / F199)

Class: Purine metabolism

Sub-pathway: 5-amino-1-(5-phospho-D-ribosyl)imidazole from N(2)-formyl-N(1)-(5-phospho-D-ribosyl)glycinamide
Step 1 of 2: Phosphoribosylformylglycinamidine synthase subunit PurL, gene purL (Saro_2256), UniProt Q2G630, EC 6.3.5.3
  N(2)-formyl-N(1)-(5-phospho-beta-D-ribosyl)glycinamide + L-glutamine + ATP + H2O = 2-formamido-N(1)-(5-O-phospho-beta-D-ribosyl)acetamidine + L-glutamate + ADP + phosphate + H(+) [RHEA:17129]
  Location: Cytoplasm
  Function: Part of the phosphoribosylformylglycinamidine synthase complex involved in the purines biosynthetic pathway. Catalyzes the ATP-dependent conversion of formylglycinamide ribonucleotide (FGAR) and glutamine to yield formylglycinamidine ribonucleotide (FGAM) and glutamate. The FGAM synthase complex is composed of three subunits. PurQ produces an ammonia molecule by converting glutamine to glutamate. PurL transfers the ammonia molecule to FGAR to form FGAM in an ATP-dependent manner. PurS interacts with PurQ and PurL and is thought to assist in the transfer of the ammonia molecule from PurQ to PurL.
  Evidence for the pathway: by sequence model
Step 1 of 2: Phosphoribosylformylglycinamidine synthase subunit PurQ, gene purQ (Saro_1032), UniProt Q2G9J6, EC 6.3.5.3, 3.5.1.2
  N(2)-formyl-N(1)-(5-phospho-beta-D-ribosyl)glycinamide + L-glutamine + ATP + H2O = 2-formamido-N(1)-(5-O-phospho-beta-D-ribosyl)acetamidine + L-glutamate + ADP + phosphate + H(+) [RHEA:17129]
  L-glutamine + H2O = L-glutamate + NH4(+) [RHEA:15889]
  Location: Cytoplasm
  Evidence for the pathway: by sequence model
Step 2 of 2: Phosphoribosylformylglycinamidine cyclo-ligase, gene purM (Saro_0899), UniProt Q2G9X9, EC 6.3.3.1
  2-formamido-N(1)-(5-O-phospho-beta-D-ribosyl)acetamidine + ATP = 5-amino-1-(5-phospho-beta-D-ribosyl)imidazole + ADP + phosphate + H(+) [RHEA:23032]
  Location: Cytoplasm
  Evidence for the pathway: by sequence model

Sub-pathway: 5-amino-1-(5-phospho-D-ribosyl)imidazole-4-carboxamide from 5-amino-1-(5-phospho-D-ribosyl)imidazole-4-carboxylate
Step 1 of 2: Phosphoribosylaminoimidazole-succinocarboxamide synthase, gene purC (Saro_1041), UniProt Q2G9I7, EC 6.3.2.6
  5-amino-1-(5-phospho-D-ribosyl)imidazole-4-carboxylate + L-aspartate + ATP = (2S)-2-[5-amino-1-(5-phospho-beta-D-ribosyl)imidazole-4-carboxamido]succinate + ADP + phosphate + 2 H(+) [RHEA:22628]
  Evidence for the pathway: by sequence model
